Regulon: MhpR regulon
Species: Chloroflexus sp. Y-400-fl
Database: RegPrecise 3
Biological process: Utilization of aromatic compounds
Regulator family: IclR
Regulator locus tag: Chy400_1471
Regulog: MhpR - Chloroflexia
Regulator type: Transcription factor
Regulation mode: repressor
Size: 13 genes in 2 operons
Method: comparative genomics reconstruction; positions are relative to the first gene's start codon

Regulated operons:
- Cagg_2029. Site: AATTCGACATAGTCGAACG at -110 (score 5.6). Genes: Cagg_2029 (Chy400_1468): Enoyl-CoA hydratase (EC 4.2.1.17).
- hpaB-pheB-mhpR-mhpF-leuA-COG1853-Chy400_1475-pptA-mhpD-dmpC-mhpD2-Cagg_2040. Site: CGTTCGACTATGTCGAATT at -138 (score 5.6). Genes: hpaB (Chy400_1469): 4-hydroxyphenylacetate 3-monooxygenase (EC 1.14.13.3); pheB (Chy400_1470): Catechol 2,3-dioxygenase (EC 1.13.11.2); mhpR (Chy400_1471): Predicted transcriptional regulator of aromatic compound utilization pathway, IclR family; mhpF (Chy400_1472): Acetaldehyde dehydrogenase, acetylating, (EC 1.2.1.10) in gene cluster for degradation of phenols, cresols, catechol; leuA (Chy400_1473): 4-hydroxy-2-oxovalerate aldolase (EC 4.1.3.-); COG1853 (Chy400_1474): flavin reductase domain protein FMN-binding; Chy400_1475: alpha/beta hydrolase fold protein; pptA (Chy400_1476): 4-oxalocrotonate tautomerase (EC 5.3.2.-); mhpD (Chy400_1477): 2-keto-4-pentenoate hydratase (EC 4.2.1.-); dmpC (Chy400_1478): 2-hydroxymuconic semialdehyde dehydrogenase (EC 1.2.1.85); mhpD2 (Chy400_1479): 2-keto-4-pentenoate hydratase (EC 4.2.1.-); Cagg_2040 (Chy400_1480): hypothetical protein.
